Pathway: L-cysteine biosynthesis
Organism: Bacillus licheniformis (strain ATCC 14580 / DSM 13 / JCM 2505 / CCUG 7422 / NBRC 12200 / NCIMB 9375 / NCTC 10341 / NRRL NRS-1264 / Gibson 46)

Class: Amino-acid biosynthesis

Sub-pathway: L-cysteine from L-serine
Step 1 of 2: Serine acetyltransferase, gene cysE (BLi00111), UniProt Q65PC9, EC 2.3.1.30
  L-serine + acetyl-CoA = O-acetyl-L-serine + CoA [RHEA:24560]
  Regulation: Inhibited by cysteine.
  Location: Cytoplasm
  Evidence for the pathway: by similarity
